G(5')pppR-RNA (cpd12001) in ModelSEED biochemistry

formula C25H34N5O29P5R3, charge -5, mass 1026.0

Synonyms: 5'-(5'-Triphosphoguanosine)-[mRNA]; G(5')pppPur-mRNA

KEGG C02031

Formed in:
- GTP + (5')ppPur-mRNA <=> PPi + G(5')pppR-RNA (rxn06499, EC 2.7.7.50)
Consumed in:
- S-Adenosyl-L-methionine + G(5')pppR-RNA <=> S-Adenosyl-homocysteine + m7G(5')pppR-RNA (rxn06490, EC 2.1.1.56)